# SLC18A2
Type: protein
Organism: Homo sapiens
Identifier: Q05940
Protein name: Synaptic vesicular amine transporter

Curated causal relations that act on it:
1. ketanserin (chemical) down-regulates the activity of SLC18A2 by chemical inhibition.
  Evidence (PMID 8643547; Homo sapiens, CV-1 cell): Reserpine and ketanserin are slightly more potent inhibitors of VMAT2-mediated transport than of VMAT1-mediated transport, whereas tetrabenazine binds to and inhibits only VMAT2.
2. reserpine (chemical) down-regulates the activity of SLC18A2 by chemical inhibition.
  Evidence (PMID 8643547; Homo sapiens, CV-1 cell): Reserpine and ketanserin are slightly more potent inhibitors of VMAT2-mediated transport than of VMAT1-mediated transport, whereas tetrabenazine binds to and inhibits only VMAT2.
3. tetrabenazine (chemical) down-regulates the activity of SLC18A2 by chemical inhibition.
  Evidence (PMID 8643547; Homo sapiens): Reserpine and ketanserin are slightly more potent inhibitors of VMAT2-mediated transport than of VMAT1-mediated transport, whereas tetrabenazine binds to and inhibits only VMAT2.
4. CSNK1A1 (Casein kinase I isoform alpha) acts, with unknown effect, on SLC18A2 by phosphorylation at Ser513 (GEDEESEsD), Ser511 (PIGEDEEsESD).
  Evidence (PMID 9045708; in vitro): Purified CKI and CKII phosphorylate the wild-type carboxyl terminus of VMAT2, but not a double mutant with both serines 512 and 514 replaced by alanine. The protein kinase inhibitor CKI-7 and unlabeled GTP both block in vitro phosphorylation by cell homogenates, indicating a role for CKII and possibly CKI in vivo. Both kinases phosphorylate the VMAT2 fusion protein to a much greater extent than a similar fusion protein containing the carboxyl terminus of VMAT1, consistent with differential phosphorylation of the two transporters observed in intact cells.
5. CSNK2A1 (Casein kinase II subunit alpha) acts, with unknown effect, on SLC18A2 by phosphorylation at Ser513 (GEDEESEsD), Ser511 (PIGEDEEsESD).
  Evidence (PMID 9045708; in vitro): Purified CKI and CKII phosphorylate the wild-type carboxyl terminus of VMAT2, but not a double mutant with both serines 512 and 514 replaced by alanine. The protein kinase inhibitor CKI-7 and unlabeled GTP both block in vitro phosphorylation by cell homogenates, indicating a role for CKII and possibly CKI in vivo. Both kinases phosphorylate the VMAT2 fusion protein to a much greater extent than a similar fusion protein containing the carboxyl terminus of VMAT1, consistent with differential phosphorylation of the two transporters observed in intact cells.
6. CSNK2A2 (Casein kinase II subunit alpha') acts, with unknown effect, on SLC18A2 by phosphorylation at Ser511 (PIGEDEEsESD), Ser513 (GEDEESEsD).
  Evidence (PMID 9045708; in vitro): Purified CKI and CKII phosphorylate the wild-type carboxyl terminus of VMAT2, but not a double mutant with both serines 512 and 514 replaced by alanine. The protein kinase inhibitor CKI-7 and unlabeled GTP both block in vitro phosphorylation by cell homogenates, indicating a role for CKII and possibly CKI in vivo. Both kinases phosphorylate the VMAT2 fusion protein to a much greater extent than a similar fusion protein containing the carboxyl terminus of VMAT1, consistent with differential phosphorylation of the two transporters observed in intact cells.